One subsystem of OptFlux repository model iOD907, a genome-scale metabolic model of Kluyveromyces lactis NRRL Y-1140: 1 reaction and 1 gene.

- C00002 ATP + C00184 Glycerone -> C00111_Glycerone phosphate_C3H7O6P + C00008 ADP in the cytoplasmic. R01011 C3 (ATP+Glycerone=>ADP+Glyceronephosphate) (EC 2.7.1.29), encoded by DAK1_KLULA_KLLA0B04884g.

Subsystem: Glycerolipid metabolism and Methane metabolism